Organism: Homo sapiens

Regulation collected from pathway and interaction resources:
1. PROK1 (Prokineticin-1) activates [this gene product] [CellChatDB, CellPhoneDB, CellTalkDB, EMBRACE, Fantom5, Guide2Pharma, HPMR, KEGG-MEDICUS, Ramilowski2015, STRING, Wang, connectomeDB2020, iTALK, scConnect; PMID 11886876, 12054613, 15772293, 24496457]
2. PROK2 (Prokineticin-2) activates [this gene product] [CellChatDB, CellPhoneDB, CellTalkDB, EMBRACE, Fantom5, Guide2Pharma, HPMR, KEGG-MEDICUS, Ramilowski2015, SIGNOR, STRING, Wang, connectomeDB2020, iTALK, scConnect; PMID 12024206, 12054613, 15772293, 24496457]

Intercellular roles and location: cell surface, extracellular, plasma membrane, plasma membrane transmembrane, receptor, transmembrane

Target: PROKR2
Identifier: Q8NFJ6
Protein name: Prokineticin receptor 2